OptFlux repository model GSMN-TB: Reactions with no subsystem (part 4 of 4)
Organism: Mycobacterium tuberculosis H37Rv
723 reactions and 707 genes.

- XAN + R1P ⇌ XTSINE + PI in the cytosol. R342, encoded by deoD [Rv3307].
- XTSINE → XAN + RIB in the cytosol. R343, encoded by unknown gene.